Siderophore biosynthesis in Danio rerio (Zebrafish) (Brachydanio rerio)

Class: Siderophore biosynthesis

Member: Dehydrogenase/reductase SDR family member 6, gene bdh2, UniProt Q561X9, EC 1.1.1.-, 1.1.1.30, 1.1.1.104
  4-oxo-L-proline + NADH + H(+) => cis-4-hydroxy-L-proline + NAD(+) [RHEA:13601]
  (R)-3-hydroxybutanoate + NAD(+) = acetoacetate + NADH + H(+) [RHEA:20521]
  Location: Cytoplasm
  Function: NAD(H)-dependent dehydrogenase/reductase with a preference for cyclic substrates (By similarity). Catalyzes stereoselective conversion of 4-oxo-L-proline to cis-4-hydroxy-L-proline, likely a detoxification mechanism for ketoprolines (By similarity). Mediates the formation of 2,5-dihydroxybenzoate (2,5-DHBA), a siderophore that chelates free cytoplasmic iron, thereby regulating iron transport and homeostasis while protecting cells against free radical-induced oxidative stress. The iron-siderophore complex is imported into mitochondria, providing an iron source for mitochondrial metabolic processes in particular heme synthesis (By similarity). May act as a 3-hydroxybutyrate dehydrogenase (By similarity).
  Evidence for the pathway: by similarity
